Pathway figure: Pleiotropic Roles of CXCR4 in Wound Repair and Regeneration
Paper: Pleiotropic Roles of CXCR4 in Wound Repair and Regeneration. Huating Chen, et al. Front Immunol. 2021;12:668758. PMC8194072, F3
Automatic matches of the figure's words to Homo sapiens gene names (unchecked): MSC, CXCR4, IVD

Caption: The various of wound healing via CXCR4 signaling pathway. Various cells expressing CXCR4 activate and participate in a series of signal networks to promote wound repair and regeneration. Recently, regeneration experiments based on the CXCR4 signaling pathway have used various stem cells as intermediate carriers. Transplanting stem cells that overexpress CXCR4, can promote repair and regeneration better through a directly or coordinate pattern. SDF-1, stromal cell derived factor-1; ADSCs, adipose tissue-derived stem cells; MSCs, mesenchymal stem cells; NK Cells, Natural Killer Cells; IVD, intervertebral disc.
